A KEGG ortholog group

[Pathways]
- Circadian rhythm - plant (map04712)

[Functional classification]
- KEGG Orthology (KO) > Brite Hierarchies > Protein families: genetic information processing > Transcription factors
- Transcription factors > Eukaryotic type > Basic leucine zipper (bZIP) > Plant bZIP factors

Name of this ortholog: transcription factor HY5
KEGG ortholog K16241
Symbol: HY5

[Genes in model organisms]
- Arabidopsis thaliana (thale cress): HYH, HY5
- Oryza sativa japonica (Japanese rice): 4328662, 9268301

[References]
- Holm M et al. Two interacting bZIP proteins are direct targets of COP1-mediated control of light-dependent gene expression in Arabidopsis. Genes Dev 16:1247-59 (2002) doi:10.1101/gad.969702
- Cluis CP et al. The Arabidopsis transcription factor HY5 integrates light and hormone signaling pathways. Plant J 38:332-47 (2004) doi:10.1111/j.1365-313X.2004.02052.x
- Li J et al. Arabidopsis transcription factor ELONGATED HYPOCOTYL5 plays a role in the feedback regulation of phytochrome A signaling. Plant Cell 22:3634-49 (2010) doi:10.1105/tpc.110.075788
- Yamawaki S et al. Functional characterization of HY5 homolog genes involved in early light-signaling in Physcomitrella patens. Biosci Biotechnol Biochem 75:1533-9 (2011) doi:10.1271/bbb.110219
